CFAP36 (coiled-coil domain containing 104)
Signalling relations curated in SPIKE. Organism: Homo sapiens.

Upstream: ATM regulates (effect not stated) CFAP36 by phosphorylation [Matsuoka 2007, PMID 17525332]
Interacts with: RAC1 (Y2H) [PMID 20936779]